MNXR113095: 9-cis-epoxycarotenoid 11,12-dioxygenase

Reaction: a 12'-apo-carotenal (MNXM6050) + 2-cis,4-trans-xanthoxin (MNXM726697) = a 9-cis-epoxycarotenoid (MNXM6143) + O2 (MNXM735438)
Not balanced or not checked.
Compounds:
- a 12'-apo-carotenal (MNXM6050; chebi:51972), C14H17O*, charge 0, SMILES [*]/C(C)=C/C=C/C(C)=C/C=C/C=C(\C)C=O
- 2-cis,4-trans-xanthoxin (MNXM726697; chebi:32304), C15H22O3, charge 0, SMILES CC(=C/C=O)/C=C/[C@@]12O[C@]1(C)C[C@@H](O)CC2(C)C
- a 9-cis-epoxycarotenoid (MNXM6143; chebi:51973), C29H39O2*, charge 0, SMILES [*]/C(C)=C/C=C/C(C)=C/C=C/C=C(C)/C=C/C=C(C)\C=C\[C@@]12O[C@]1(C)C[C@@H](O)CC2(C)C
- O2 (MNXM735438; chebi:15379), O2, charge 0, SMILES O=O
EC numbers: 1.13.11.51 (9-cis-epoxycarotenoid dioxygenase)

The same reaction in each source database:
- KEGG R09682 (9-cis-epoxycarotenoid 11,12-dioxygenase): 9-cis-Epoxycarotenoid + Oxygen <=> Xanthoxin + 12'-apo-Carotenal
- MetaCyc RXN-7973: a 9-cis-epoxycarotenoid + dioxygen => 2-cis,4-trans-xanthoxin + a 12'-apo-carotenal
- Rhea 23328: a 9-cis-epoxycarotenoid + O2 = a 12'-apo-carotenal + 2-cis,4-trans-xanthoxin
- ModelSEED rxn16526 (9-cis-epoxycarotenoid 11,12-dioxygenase; R09682): O2 + 9-cis-Epoxycarotenoid = Xanthoxin + 12'-apo-Carotenal
